MNXR194375: reaction in the MetaNetX namespace

Reaction: preaustinoid A2 (MNXM1119413) + 2-oxoglutarate (MNXM1368744) + O2 (MNXM735438) = preaustinoid A3 (MNXM1119416) + CO2 (MNXM13) + succinate (MNXM25) + H2O (WATER)
Mass and charge balanced.
Compounds:
- preaustinoid A2 (MNXM1119413; chebi:156343), C26H34O7, charge 0, SMILES C=C1[C@@]2(C)C[C@H]3[C@]4(C)C=CC(=O)OC(C)(C)[C@H]4CC[C@]3(C)[C@]1(C(=O)OC)C(=O)[C@@](C)(O)C2=O
- 2-oxoglutarate (MNXM1368744; chebi:16810), C5H4O5, charge -2, SMILES O=C([O-])CCC(=O)C(=O)[O-]
- O2 (MNXM735438; chebi:15379), O2, charge 0, SMILES O=O
- preaustinoid A3 (MNXM1119416; chebi:156346), C26H32O7, charge 0, SMILES C=C1[C@@]2(C)CC3=C(C)[C@]4(C=CC(=O)OC4(C)C)CC[C@]3(C)[C@]1(C(=O)OC)C(=O)[C@@](C)(O)C2=O
- CO2 (MNXM13; chebi:16526), CO2, charge 0, SMILES O=C=O
- succinate (MNXM25; chebi:30031), C4H4O4, charge -2, SMILES O=C([O-])CCC(=O)[O-]
- H2O (WATER; mnx:WATER), H2O, charge 0, SMILES [H]O[H]

The same reaction in each source database:
- Rhea 65156: preaustinoid A2 + 2-oxoglutarate + O2 = preaustinoid A3 + succinate + CO2 + H2O
